Srrt (serrate RNA effector molecule homolog (Arabidopsis))
Mus musculus, TRRUST v2

Content: regulatory links found by sentence-based text mining and checked by hand

Activated targets (1):
- Sox2 (SRY (sex determining region Y)-box 2): PMID 22198669
